Text mining of the figure suggests these Homo sapiens genes: SMAD3, SMAD2, SMAD4, CCND1, CCND2
Text mining of the figure suggests these Mus musculus genes: Tgfbr2, Smad3, Smad2, Smad4, Mir331, Ccnd1, Ccnd2

Caption: Schematic representation of TGFβ pathway regulation by miR-331. In this model, miR-331 by targeting some genes (TGFβ-R1, TGFβ-1, SMAD2, and SMAD3) results in reduced TGFβ signaling pathway activity which in turn, effects the fibrotic genes expression of cardiac myofibroblasts and other related biological processes, including cell proliferation and migration.
Paper: MicroRNA‑331 inhibits isoproterenol‑induced expression of profibrotic genes in cardiac myofibroblasts via the TGFβ/smad3 signaling pathway. Fatemeh Yousefi, et al. Sci Rep. 2021;11:2548. PMC7843612, F6
Pathway figure: TGFB pathway regulation by miR-331
